Organism: Pseudomonas aeruginosa PAO1
Location: Unknown
General function: protein secretion by the type II secretion system
Specific function: protein transporter activity

Protein: HxcV HxcV putative pseudopilin (hxcV, PA0680)